galactosyl-(1->3)-[galactosyl-(1->6)]-glucosyl-(1->3)-(heptosyl)3-Kdo2-lipid A-bisphosphate (cpd46230) in ModelSEED biochemistry

formula C149H260N2O78P4, charge -10, mass 3451.554; SMILES CCCCCCCCCCCCCC(=O)O[C@H](CCCCCCCCCCC)CC(=O)O[C@@H]1[C@@H](NC(=O)C[C@@H](CCCCCCCCCCC)OC(=O)CCCCCCCCCCC)[C@H](OC[C@H]2O[C@H](OP(=O)([O-])[O-])[C@H](NC(=O)C[C@H](O)CCCCCCCCCCC)[C@@H](OC(=O)C[C@H](O)CCCCCCCCCCC)[C@@H]2O)O[C@H](CO[C@]2(C(=O)[O-])C[C@@H](O[C@]3(C(=O)[O-])C[C@@H](O)[C@@H](O)[C@@H]([C@H](O)CO)O3)[C@@H](O[C@H]3O[C@H]([C@@H](O)CO)[C@@H](OP(=O)([O-])[O-])[C@H](O[C@@H]4O[C@H]([C@H](O)CO[C@H]5O[C@H]([C@@H](O)CO)[C@@H](O)[C@H](O)[C@@H]5O)[C@@H](OP(=O)([O-])[O-])[C@H](O[C@H]5O[C@H](CO[C@H]6O[C@H](CO)[C@H](O)[C@H](O)[C@H]6O)[C@@H](O)[C@H](O[C@H]6O[C@H](CO)[C@H](O)[C@H](O)[C@H]6O)[C@H]5O)[C@@H]4O)[C@@H]3O)[C@@H]([C@H](O)CO)O2)[C@H]1OP(=O)([O-])[O-]; InChIKey SCHCLYNSYWDAGC-DPAJTSSISA-D

MetaCyc CPD-24154

Formed in:
- galactosyl-glucosyl-(heptosyl)3-Kdo2-lipid A-bisphosphate + UDP-D-galactopyranose <=> UDP + H+ + galactosyl-(1->3)-[galactosyl-(1->6)]-glucosyl-(1->3)-(heptosyl)3-Kdo2-lipid A-bisphosphate (rxn57040)
Consumed in:
- UDP-D-galactopyranose + galactosyl-(1->3)-[galactosyl-(1->6)]-glucosyl-(1->3)-(heptosyl)3-Kdo2-lipid A-bisphosphate <=> UDP + H+ + galactosyl2-(glucosyl)2-(heptosyl)3-Kdo2-lipid A-bisphosphate (Salmonella typhimurium) (rxn57446)